Gastric acid secretion - Homo sapiens (human)
KEGG pathway hsa04971
Organism: Homo sapiens (human) (Eukaryotes > Animals > Mammals > Primates)
Class: Organismal Systems > Digestive system

Gastric acid is a key factor in normal upper gastrointestinal functions, including protein digestion and calcium and iron absorption, as well as providing some protection against bacterial infections. The principal stimulants of acid secretion at the level of the parietal cell are histamine (paracrine), gastrin (hormonal), and acetycholine (ACh; neurocrine). Stimulation of acid secretion typically involves an initial elevation of intracellular calcium and cAMP, followed by activation of protein kinase cascades, which trigger the translocation of the proton pump, H+,K+-ATPase, from cytoplasmic tubulovesicles to the apical plasma membrane and thereby H+ secretion into the stomach lumen.

Interactions and regulation:
Acetylcholine activates CHRM3.
CHRM3 activates GNAQ.
GNAQ activates PLCB1 group (PLCB1, PLCB2, PLCB3, PLCB4).
PLCB1 group activates D-myo-Inositol 1,4,5-trisphosphate.
D-myo-Inositol 1,4,5-trisphosphate activates ITPR1/ITPR2/ITPR3.
Diacylglycerol activates PLCB1 group and PRKCA/PRKCB/PRKCG.
PRKCA/PRKCB/PRKCG activates EZR by phosphorylation.
EZR binds ACTB/ACTG1.
GAST activates CCKBR.
CCKBR activates GNAQ.
Calcium cation activates CALML6 group (CALML6, CALML5, CALM1, CALM2, CALM3, CALML3, CALML4).
CALML6 group activates CAMK2A group (CAMK2A, CAMK2B, CAMK2D, CAMK2G) and MYLK4 group (MYLK4, MYLK, MYLK2, MYLK3).
SST activates SSTR2.
SSTR2 activates GNAI1/GNAI2/GNAI3.
GNAI1/GNAI2/GNAI3 inhibits ADCY1 group (ADCY1, ADCY2, ADCY3, ADCY5, ADCY6, ADCY7, ADCY8, ADCY9, ADCY4).
ADCY1 group activates 3',5'-Cyclic AMP.
3',5'-Cyclic AMP activates PRKACA/PRKACB/PRKACG.
3',5'-Cyclic AMP indirectly activates KCNQ1/KCNE2 and KCNJ1 group (KCNJ1, KCNJ2, KCNJ10, KCNJ15, KCNJ16).
PRKACA/PRKACB/PRKACG activates EZR by phosphorylation.
Histamine activates HRH2.
HRH2 activates GNAS.
GNAS activates ADCY1 group.

Genes:
ADCY1 (107): adenylate cyclase 1 [K08041; EC 4.6.1.1]
ADCY2 (108): adenylate cyclase 2 [K08042; EC 4.6.1.1]
CFTR (1080): CF transmembrane conductance regulator [K05031; EC 5.6.1.6]
ADCY3 (109): adenylate cyclase 3 [K08043; EC 4.6.1.1]
ADCY5 (111): adenylate cyclase 5 [K08045; EC 4.6.1.1]
ADCY6 (112): adenylate cyclase 6 [K08046; EC 4.6.1.1]
ADCY7 (113): adenylate cyclase 7 [K08047; EC 4.6.1.1]
CHRM3 (1131): cholinergic receptor muscarinic 3 [K04131]
ADCY8 (114): adenylate cyclase 8 [K08048; EC 4.6.1.1]
ADCY9 (115): adenylate cyclase 9 [K08049; EC 4.6.1.1]
SLC26A7 (115111): solute carrier family 26 member 7 [K13962]
CALML6 (163688): calmodulin like 6 [K02183]
ADCY4 (196883): adenylate cyclase 4 [K08044; EC 4.6.1.1]
PLCB1 (23236): phospholipase C beta 1 [K05858; EC 3.1.4.11]
ATP1B4 (23439): ATPase Na+/K+ transporting family member beta 4 [K01540]
GAST (2520): gastrin [K13768]
GNAI1 (2770): G protein subunit alpha i1 [K04630]
GNAI2 (2771): G protein subunit alpha i2 [K04630]
GNAI3 (2773): G protein subunit alpha i3 [K04630]
GNAQ (2776): G protein subunit alpha q [K04634]
GNAS (2778): GNAS complex locus [K04632]
HRH2 (3274): histamine receptor H2 [K04150]
MYLK4 (340156): myosin light chain kinase family member 4 [K00907; EC 2.7.11.18]
ITPR1 (3708): inositol 1,4,5-trisphosphate receptor type 1 [K04958]
ITPR2 (3709): inositol 1,4,5-trisphosphate receptor type 2 [K04959]
ITPR3 (3710): inositol 1,4,5-trisphosphate receptor type 3 [K04960]
KCNJ1 (3758): potassium inwardly rectifying channel subfamily J member 1 [K04995]
KCNJ2 (3759): potassium inwardly rectifying channel subfamily J member 2 [K04996]
KCNJ10 (3766): potassium inwardly rectifying channel subfamily J member 10 [K05003]
KCNJ15 (3772): potassium inwardly rectifying channel subfamily J member 15 [K05008]
KCNJ16 (3773): potassium inwardly rectifying channel subfamily J member 16 [K05009]
KCNK2 (3776): potassium two pore domain channel subfamily K member 2 [K04913]
KCNQ1 (3784): potassium voltage-gated channel subfamily Q member 1 [K04926]
SLC9A4 (389015): solute carrier family 9 member A4 [K13961]
MYLK (4638): myosin light chain kinase [K00907; EC 2.7.11.18]
ATP1A1 (476): ATPase Na+/K+ transporting subunit alpha 1 [K01539; EC 7.2.2.13]
ATP1A2 (477): ATPase Na+/K+ transporting subunit alpha 2 [K01539; EC 7.2.2.13]
ATP1A3 (478): ATPase Na+/K+ transporting subunit alpha 3 [K01539; EC 7.2.2.13]
ATP1A4 (480): ATPase Na+/K+ transporting subunit alpha 4 [K01539; EC 7.2.2.13]
ATP1B1 (481): ATPase Na+/K+ transporting subunit beta 1 [K01540]
ATP1B2 (482): ATPase Na+/K+ transporting subunit beta 2 [K01540]
ATP1B3 (483): ATPase Na+/K+ transporting subunit beta 3 [K01540]
ATP4A (495): ATPase H+/K+ transporting subunit alpha [K01542; EC 7.2.2.19]
ATP4B (496): ATPase H+/K+ transporting subunit beta [K01543; EC 7.2.2.19]
CALML5 (51806): calmodulin like 5 [K02183]
PLCB2 (5330): phospholipase C beta 2 [K05858; EC 3.1.4.11]
PLCB3 (5331): phospholipase C beta 3 [K05858; EC 3.1.4.11]
PLCB4 (5332): phospholipase C beta 4 [K05858; EC 3.1.4.11]
KCNK10 (54207): potassium two pore domain channel subfamily K member 10 [K04920]
PRKACA (5566): protein kinase cAMP-activated catalytic subunit alpha [K04345; EC 2.7.11.11]
PRKACB (5567): protein kinase cAMP-activated catalytic subunit beta [K04345; EC 2.7.11.11]
PRKACG (5568): protein kinase cAMP-activated catalytic subunit gamma [K04345; EC 2.7.11.11]
PRKCA (5578): protein kinase C alpha [K02677; EC 2.7.11.13]
PRKCB (5579): protein kinase C beta [K02677, K19662; EC 2.7.11.13, 2.7.11.13]
PRKCG (5582): protein kinase C gamma [K02677, K19663; EC 2.7.11.13, 2.7.11.13]
ACTB (60): actin beta [K05692]
SLC4A2 (6522): solute carrier family 4 member 2 [K13855]
SLC9A1 (6548): solute carrier family 9 member A1 [K05742]
SST (6750): somatostatin [K05237]
SSTR2 (6752): somatostatin receptor 2 [K04218]
ACTG1 (71): actin gamma 1 [K05692]
EZR (7430): ezrin [K08007]
CA2 (760): carbonic anhydrase 2 [K18245; EC 4.2.1.1]
CALM1 (801): calmodulin 1 [K02183]
CALM2 (805): calmodulin 2 [K02183]
CALM3 (808): calmodulin 3 [K02183]
CALML3 (810): calmodulin like 3 [K02183]
CAMK2A (815): calcium/calmodulin dependent protein kinase II alpha [K04515; EC 2.7.11.17]
CAMK2B (816): calcium/calmodulin dependent protein kinase II beta [K04515; EC 2.7.11.17]
CAMK2D (817): calcium/calmodulin dependent protein kinase II delta [K04515; EC 2.7.11.17]
CAMK2G (818): calcium/calmodulin dependent protein kinase II gamma [K04515; EC 2.7.11.17]
MYLK2 (85366): myosin light chain kinase 2 [K00907; EC 2.7.11.18]
CCKBR (887): cholecystokinin B receptor [K04195]
MYLK3 (91807): myosin light chain kinase 3 [K00907; EC 2.7.11.18]
CALML4 (91860): calmodulin like 4 [K02183]
KCNE2 (9992): potassium voltage-gated channel subfamily E regulatory subunit 2 [K04896]

Compounds on the reference map, across all species:
H2O; CO2; Calcium cation; H+; Diacylglycerol; Potassium cation; HCO3-; Histamine; 3',5'-Cyclic AMP; Cl-; D-myo-Inositol 1,4,5-trisphosphate; Sodium cation; Carbonic acid; Acetylcholine

Drugs:
Atropine (USP); Hyoscyamine (USP); Cimetidine (JP19/USP/INN); Famotidine (JP19/USP/INN); Lansoprazole (JP19/USP/INN); Tropicamide (JP19/USP/INN); Ranitidine (USAN/INN); Nizatidine (JP19/USP/INN); Octreotide (USAN/INN); Omeprazole (JP19/USP/INN); Propantheline bromide (JP19/USP/INN); Glycopyrrolate (USP); Ranitidine hydrochloride (JP19/USP); Methscopolamine bromide (USP); Clidinium bromide (USP/INN); Dicyclomine hydrochloride (JAN/USP); Hyoscyamine sulfate (USP); Mepenzolate bromide (JP19/INN); Methanthelinium bromide (INN); Rabeprazole sodium (JP19/USP); Acetylcholine chloride (JP19/USP/INN); Bethanechol chloride (JP19/USP); Hexocyclium metilsulfate (INN); Isopropamide iodide (JAN/USP/INN); Oxyphencyclimine hydrochloride (JAN); Lafutidine (JP19/INN); Piperidolate hydrochloride (JAN); Betazole hydrochloride (JAN); Omeprazole sodium (USAN); Pirenzepine hydrochloride (USAN); Methylbenactyzium bromide (JP19/INN); Etomidoline (JAN/INN); Scopolamine butylbromide (JP19); Roxatidine acetate hydrochloride (JP19/USAN); Butropium bromide (JP19/INN); Pipethanate hydrochloride (JAN); Valethamate bromide (JAN); Diphenylpiperidinomethyldioxolan iodide (JAN); Pentagastrin (JAN/USAN/INN); Hyoscyamine methylbromide (JAN); Oxapium iodide (JP19/INN); Proglumide (JP19/USAN/INN); Pibutidine hydrochloride (JAN); Tiquizium bromide (JAN/INN); Tenatoprazole (JAN/INN); Aclatonium napadisilate (JAN); N-Methylscopolamine methylsulfate (JAN); Esomeprazole magnesium (USP); Pipethanate ethobromide (JAN); Atropine sulfate (JP19/USP); Indium In 111 pentetreotide (USP); Octreotide acetate (JAN); Timepidium bromide hydrate (JP19); Pantoprazole sodium (USP); Cimetidine hydrochloride (USP); Crofelemer (USAN); Donetidine (USAN); Elucaine (USAN); Esomeprazole sodium (USAN); Esoxybutynin chloride (USAN); Etintidine hydrochloride (USAN); Histamine phosphate (USP); Hyoscyamine hydrobromide (USP); Impromidine hydrochloride (USAN); Lanreotide acetate (JAN/USAN); Lavoltidine succinate (USAN); Lupitidine hydrochloride (USAN); Methacholine chloride (JAN/USP/INN); Metiamide (USAN/INN); Metoquizine (USAN/INN); Octreotide pamoate (USAN); Omeprazole magnesium (USP); Omeprazole sodium injection (JAN); Pirenzepine hydrochloride hydrate (JP19); Pantoprazole (USAN/INN); Ranitidine bismuth citrate (USAN); Revaprazan hydrochloride (USAN); Seglitide acetate (USAN); Timoprazole (INN); Picoprazole (INN); Leminoprazole (INN); Sufotidine (USAN/INN); Tiotidine (USAN/INN); Toquizine (USAN); Vapreotide (USAN/INN); Zaltidine hydrochloride (USAN); Octreotide acetate (USP); Diphemanil metilsulfate (INN); Niperotidine (INN); Somatostatin (INN); Dicycloverine (INN); Esomeprazole (INN); Oxyphencyclimine (INN); Piperidolate (INN); Pipethanate (INN); Pirenzepine (USAN/INN); Rabeprazole (INN); Roxatidine (INN); Roxatidine acetate (BAN); Tiemonium methylsulfate; Dexlansoprazole (INN/USAN); Esomeprazole potassium (USAN); Penaprazole sodium hydrate (JAN); Ivacaftor (USAN/INN); Vapreotide acetate (USAN); Esomeprazole strontium (USAN); Lumacaftor (USAN/INN); Pasireotide (USAN); Vonoprazan fumarate (JAN/USAN); Pasireotide diaspartate; Pasireotide pamoate (JAN); Lumacaftor and ivacaftor; Lutetium (177Lu) oxodotreotide (INN); Tezacaftor and ivacaftor; Esomeprazole magnesium dihydrate; Veldoreotide (USAN/INN); Octreotide hydrochloride (USAN); Elexacaftor, ivacaftor and tezacaftor; Galicaftor (USAN/INN); Vonoprazan (USAN/INN); Copper Cu 64 dotatate; Navocaftor (USAN/INN); Tegoprazan (INN); Lutetium Lu177 edotreotide (USAN); Icenticaftor (USAN/INN); Vanzacaftor (USAN/INN); Vanzacaftor calcium (USAN); Dexlansoprazole sesquihydrate; Actinium Ac 225 dotatate (USAN); Fexuprazan (INN); Ilaprazole (INN); Vanzacaftor, tezacaftor and deutivacaftor; Linaprazan glurate (USAN/INN); Linaprazan glurate hydrochloride (USAN); Zastaprazan (INN)

Related pathways:
Calcium signaling pathway; Tight junction; Protein digestion and absorption

References:
Schubert ML and Peura DA. Control of gastric acid secretion in health and disease. Gastroenterology 134:1842-60 (2008) doi:10.1053/j.gastro.2008.05.021
Urushidani T and Forte JG. Signal transduction and activation of acid secretion in the parietal cell. J Membr Biol 159:99-111 (1997) PMID:9307437
Yao X and Forte JG. Cell biology of acid secretion by the parietal cell. Annu Rev Physiol 65:103-31 (2003) doi:10.1146/annurev.physiol.65.072302.114200
Heitzmann D and Warth R. No potassium, no acid: K+ channels and gastric acid secretion. Physiology (Bethesda) 22:335-41 (2007) doi:10.1152/physiol.00016.2007
Kopic S et al. Revisiting the parietal cell. Am J Physiol Cell Physiol 298:C1-C10 (2010) doi:10.1152/ajpcell.00478.2009
Schubert ML. Gastric secretion. Curr Opin Gastroenterol 20:519-25 (2004) doi:10.1097/00001574-200411000-00003
Konturek SJ et al. From nerves and hormones to bacteria in the stomach; Nobel prize for achievements in gastrology during last century. J Physiol Pharmacol 56:507-30 (2005)
Forte JG and Zhu L. Apical recycling of the gastric parietal cell H,K-ATPase. Annu Rev Physiol 72:273-96 (2010) doi:10.1146/annurev-physiol-021909-135744
Szaszak M et al. Compartmentalized cAMP signalling in regulated exocytic processes in non-neuronal cells. Cell Signal 20:590-601 (2008) doi:10.1016/j.cellsig.2007.10.020
Heitzmann D and Warth R. Physiology and pathophysiology of potassium channels in gastrointestinal epithelia. Physiol Rev 88:1119-82 (2008) doi:10.1152/physrev.00020.2007
Heitzmann D et al. Heteromeric KCNE2/KCNQ1 potassium channels in the luminal membrane of gastric parietal cells. J Physiol 561:547-57 (2004) doi:10.1113/jphysiol.2004.075168
Seidler U et al. Recent advances in the molecular and functional characterization of acid/base and electrolyte transporters in the basolateral membranes of gastric and duodenal epithelial cells. Acta Physiol (Oxf) 201:3-20 (2011) doi:10.1111/j.1748-1716.2010.02107.x
